Prostaglandin
Organism: Homo sapiens
Source: CellChatDB, pathway

Members (9):
- PTGDR, PTGDR2, PTGER1, PTGER2, PTGER3, PTGER4, PTGFR, PTGIR, TBXA2R